HCOO- (cpd16118) in ModelSEED biochemistry

Formed in:
- O2 + 1,2-dihydroxy-3-keto-5-methylthiopentene <=> Formate + 4-methylthio 2-oxobutyrate + HCOO- (rxn11023)
- O2 + 1,2-dihydroxy-3-keto-5-methylthiopentene <=> Formate + CO + 3-Methylthiopropionate + HCOO- (rxn11024)